Nog (MGI:MGI:104327)
Organism: Mus musculus
Type: Gene Ontology causal activity model

Annotated activities:
- Nog acts causally upstream of or within neural plate morphogenesis [mutant phenotype: PMID 16712836]
- Nog acts causally upstream of or within prostatic bud formation (results in formation of anatomical entity pelvic urethra of male) [mutant phenotype: PMID 18028901]
- Nog acts causally upstream of or within neural tube closure [mutant phenotype: PMID 16712836]
- Nog acts causally upstream of or within axon guidance (occurs in forelimb) [mutant phenotype: PMID 12435358]
- Nog acts causally upstream of or within notochord morphogenesis [mutant phenotype: PMID 16916379]
- Nog acts causally upstream of or within anatomical structure formation involved in morphogenesis (results in formation of anatomical entity esophagus) [genetic interaction: PMID 16916379]
- Nog acts causally upstream of or within ureteric bud development [direct assay: PMID 12141440]
- Nog acts causally upstream of or within mesenchymal cell differentiation (occurs in male reproductive system; results in acquisition of features of mesenchymal stem cell) [mutant phenotype: PMID 18028901]
- Nog acts causally upstream of or within regulation of BMP signaling pathway [mutant phenotype: PMID 17359964]
- Nog acts causally upstream of or within skeletal system development [mutant phenotype: PMID 11784076]
- Nog acts causally upstream of or within urogenital system development (results in development of urorectal septum) [mutant phenotype: PMID 18028901]
- Nog acts causally upstream of or within negative regulation of apoptotic signaling pathway [mutant phenotype: PMID 16712836]
- Nog acts causally upstream of or within axial mesoderm development (results in development of axial skeleton) [mutant phenotype: PMID 16712836]
- Nog acts causally upstream of or within face morphogenesis [mutant phenotype: PMID 16712836]
- Nog acts causally upstream of or within axon guidance (occurs in dorsal root ganglion) [mutant phenotype: PMID 12435358]
- Nog acts causally upstream of or within spinal cord development [mutant phenotype: PMID 16712836]
- Nog acts causally upstream of or within endoderm development (occurs in extraembryonic endoderm) [direct assay: PMID 24835669]
- Nog acts causally upstream of or within positive regulation of transcription by RNA polymerase II [direct assay: PMID 9585504]
- Nog acts causally upstream of or within negative regulation of gene expression [direct assay: PMID 21624478]
- Nog acts causally upstream of or within brain development (results in development of forebrain) [mutant phenotype: PMID 12397106]
- Nog acts causally upstream of or within somite development [mutant phenotype: PMID 16712836]
- Nog acts causally upstream of or within anatomical structure formation involved in morphogenesis (results in formation of anatomical entity trachea) [genetic interaction: PMID 16916379]
- Nog acts causally upstream of or within mesoderm formation [direct assay: PMID 18462699]
- Nog acts causally upstream of or within in utero embryonic development [mutant phenotype: PMID 17359964]
- Nog acts causally upstream of or within axon guidance (occurs in cranial nerve) [mutant phenotype: PMID 12435358]
- Nog acts causally upstream of or within negative regulation of BMP signaling pathway [direct assay, mutant phenotype: PMID 16712836, PMID 18462699]
- Nog acts causally upstream of or within neural tube development [mutant phenotype: PMID 9585504]
- Nog acts causally upstream of or within central nervous system development [mutant phenotype: PMID 10688202]
- Nog acts causally upstream of or within pattern specification process (occurs in forebrain) [mutant phenotype: PMID 12397106]
- Nog acts causally upstream of or within positive regulation of epithelial cell proliferation (occurs in male reproductive system) [genetic interaction: PMID 18028901]
- Nog acts causally upstream of or within pituitary gland development [mutant phenotype: PMID 17359964]
- Nog acts causally upstream of or within negative regulation of cartilage development [direct assay: PMID 10684250]
- Nog acts causally upstream of or within motor neuron axon guidance (occurs in forelimb; occurs in motor neuron) [mutant phenotype: PMID 12435358]
- Nog acts causally upstream of or within lung morphogenesis [mutant phenotype: PMID 16712836]
- Nog acts causally upstream of or within cellular response to BMP stimulus [direct assay: PMID 20501701]
- Nog acts causally upstream of or within endoderm formation [direct assay: PMID 18462699]
Other statements:
- Nog (located in extracellular region) [direct assay: PMID 15110716]